atp2b1a (ZFIN:ZDB-GENE-030925-29)
GO-CAM causal activity model. Organism: Danio rerio.

Annotated activities:
- atp2b1a acts causally upstream of or within otolith development [mutant phenotype: PMID 19218514]
- atp2b1a acts causally upstream of or within bone morphogenesis [mutant phenotype: PMID 23353107]
- atp2b1a acts causally upstream of or within bone mineralization [mutant phenotype: PMID 23353107]
- atp2b1a acts causally upstream of or within sensory perception of sound [mutant phenotype: PMID 21084119]
- atp2b1a acts causally upstream of or within posterior lateral line neuromast development [mutant phenotype: PMID 19218514]
- atp2b1a acts causally upstream of or within inner ear receptor cell development [mutant phenotype: PMID 19218514]
- atp2b1a acts causally upstream of or within tooth mineralization [mutant phenotype: PMID 23353107]